Structure and biosynthetic pathway of folates in plants
Genetic and physiological regulation of folate in pak choi (Brassica rapa subsp. Chinensis) germplasm. M J I Shohag, et al. J Exp Bot. 2020 Aug 6;71(16):4914-4929. PMC7410185, F1

The structure and biosynthetic pathway of folates in plants. (A) Chemical structure of tetrahydrofolate (H4folate). Folates are tripartite molecules consisting of pteridine (blue), pABA (red), and glutamate moieties (violet). One-carbon units at various levels of oxidation (methyl, methylene, formyl) are attached to the N5 and/or N10 position. Plant folates have γ-linked polyglutamyl tails of up to approximately six residues attached to the γ-carboxyl group of the first glutamate residue. (B) The plant folate biosynthesis pathway. The pteridine pathway leading to hydroxymethyldihydropterin (HMDHP) is shown in blue, the pathway leading to p-aminobenzoate is shown in red, and the remaining steps localized in the mitochondria are in black. ADC, aminodeoxychorismate; DHN, dihydroneopterin; -P, monophosphate; -PP, pyrophosphate; -PPP, triphosphate; DHM, dihydromonapterin.

Possible Homo sapiens genes, matched automatically to the figure's text: AZIN2
